COG5 (component of oligomeric golgi complex 5)
Signalling relations curated in SPIKE. Organism: Homo sapiens.

Interacts with: APC (Y2H) [PMID 20936779]; COG4 (Y2H) [PMID 17145710]; COG7 (Y2H) [PMID 17145710]; RAC1 (Y2H) [PMID 20936779]